IGSF8 (Homo sapiens): relations recorded in Comparative Toxicogenomics Database
Gene-to-gene relations here were derived automatically, often by joining two papers through a shared chemical. They need not mean that one gene acts on the other.

IGSF8 has its expression controlled by PPARA [PMID 19710929].
IGSF8 is affected by 17beta-estradiol [PMID 21453500]; CGP 52608 [PMID 28238834]; N(alpha)-methyl-L-tryptophan [PMID 31054353]; N-methyl-4-phenylpyridinium [PMID 24810058]; all-trans-retinoic acid [PMID 16203089, 23724009]; amiodarone [PMID 19774075]; benzo[a]pyrene [PMID 20106945, 30157460]; cisplatin [PMID 27594783]; cyclosporin A [PMID 20106945, 27989131]; doxorubicin [PMID 29803840]; genistein [PMID 20884965]; gold molecular entity [PMID 34973136]; ivermectin [PMID 32959892]; pirinixic acid [PMID 19710929]; silicon dioxide [PMID 34973136]; sunitinib [PMID 31533062]; titanium dioxide [PMID 34973136]; valproic acid [PMID 19101580, 20546886, 21427059].
IGSF8 is in a complex with RORA.